Transcription factor: ELF1 (E74 like ETS transcription factor 1)
Organism: Homo sapiens
Source: CollecTRI
Content: signed transcription factor to target gene interactions collected from curated and text-mined resources

Activated targets (18):
- BRCA2 (BRCA2 DNA repair associated): ExTRI, NTNU curated, TRRUST; PMID 10557089, 18990703
- CSF2 (colony stimulating factor 2): CytReg, ExTRI; PMID 10780882, 8611694
- LYN (LYN proto-oncogene, Src family tyrosine kinase): ExTRI, GOA; PMID 8756667
- CD68 (CD68 molecule): ExTRI, GEREDB, SIGNOR, TRRUST; PMID 12676954
- ENG (endoglin): ExTRI, NTNU curated; PMID 16484587
- DDC (dopa decarboxylase): GEREDB; PMID 1909284
- TLR9 (toll like receptor 9): ExTRI, NTNU curated, TRRUST; PMID 15294971
- PYGO2 (pygopus family PHD finger 2): ExTRI, HTRI, NTNU curated; PMID 18314487, 23284001
- CD3D (CD3 delta subunit of T-cell receptor complex): ExTRI, TFactS; PMID 12324448
- IL2RA (interleukin 2 receptor subunit alpha): SIGNOR; PMID 7862168
- CSF1R (colony stimulating factor 1 receptor): ExTRI, GEREDB; PMID 9506963
- CD4 (CD4 molecule): ExTRI, GEREDB, TFactS; PMID 10347164, 10780882, 7935370
- ANGPT2 (angiopoietin 2): GEREDB; PMID 15284088
- FLI1 (Fli-1 proto-oncogene, ETS transcription factor): ExTRI, NTNU curated, TRRUST; PMID 17606295, 19829305
- NFKB1 (nuclear factor kappa B subunit 1): ExTRI, NTNU curated; PMID 16513841
- TEK (TEK receptor tyrosine kinase): ExTRI, TRRUST; PMID 11157678, 16352813, 19674970
- DNTT (DNA nucleotidylexotransferase): ExTRI, GEREDB; PMID 8887642
- MEIS1 (Meis homeobox 1): ExTRI, GEREDB, NTNU curated, TRRUST; PMID 20600580

Repressed targets (3):
- FCER1A (Fc epsilon receptor Ia): SIGNOR, TRRUST; PMID 11971001
- FCGRT (Fc gamma receptor and transporter): ExTRI, NTNU curated; PMID 10395650, 11971001, 12217383, 18629488
- SNAI2 (snail family transcriptional repressor 2): GEREDB; PMID 18990703

Targets with no sign in the literature, counted as activated by default (59):
- AKT1 (AKT serine/threonine kinase 1): ExTRI; PMID 15337760, 15645134
- BLK (BLK proto-oncogene, Src family tyrosine kinase): ExTRI; PMID 8756667
- CASP8 (caspase 8): ExTRI; PMID 15645134
- CAT (catalase): ExTRI; PMID 15683737
- CD1D (CD1d molecule): ExTRI; PMID 16002702
- CD247 (CD247 molecule): ExTRI; PMID 11884456, 12421992, 12727645, 16237091, 18714041
- CD44 (CD44 molecule (IN blood group)): ExTRI; PMID 15677713
- CD79A (CD79a molecule): ExTRI; PMID 8756667
- CDH1 (cadherin 1): ExTRI; PMID 18701475
- CDKN1B (cyclin dependent kinase inhibitor 1B): ExTRI; PMID 15131122, 24104879
- CYBB (cytochrome b-245 beta chain): TRRUST; PMID 10233904
- ELF1 (E74 like ETS transcription factor 1): ExTRI; PMID 16513841
- ERBB2 (erb-b2 receptor tyrosine kinase 2): ExTRI, TRRUST; PMID 11175365, 7914192
- FAF1 (Fas associated factor 1): ExTRI; PMID 15645134
- FCER1G (Fc epsilon receptor Ig): ExTRI; PMID 17878388, 18378679, 18629488, 18714041
- G6PC1 (glucose-6-phosphatase catalytic subunit 1): ExTRI; PMID 9685358
- GHRHR (growth hormone releasing hormone receptor): ExTRI; PMID 23534406
- GRB2 (growth factor receptor bound protein 2): ExTRI; PMID 15645134
- GSK3B (glycogen synthase kinase 3 beta): ExTRI; PMID 19575820
- HPS4 (HPS4 biogenesis of lysosomal organelles complex 3 subunit 2): ExTRI; PMID 15677713
- HSPA5 (heat shock protein family A (Hsp70) member 5): ExTRI; PMID 8972185
- ICAM1 (intercellular adhesion molecule 1): ExTRI; PMID 20459645
- IGHE (immunoglobulin heavy constant epsilon): ExTRI; PMID 10395650
- IL10 (interleukin 10): ExTRI; PMID 16519741
- IL12A (interleukin 12A): ExTRI; PMID 11602633, 15539151, 16219795
- IL12B (interleukin 12B): ExTRI; PMID 16514412
- IL2 (interleukin 2): ExTRI; PMID 8943338, 9121484
- IL3 (interleukin 3): CytReg, ExTRI, GEREDB; PMID 8228815
- IL4 (interleukin 4): ExTRI; PMID 10973979
- IL5 (interleukin 5): ExTRI; PMID 10212281
- ILKAP (ILK associated serine/threonine phosphatase): ExTRI; PMID 15645134
- KIR3DL1 (killer cell immunoglobulin like receptor, three Ig domains and long cytoplasmic tail 1): ExTRI; PMID 12244166
- KRT14 (keratin 14): ExTRI; PMID 9190210
- KRT5 (keratin 5): ExTRI; PMID 1545787
- LAT (linker for activation of T cells): ExTRI; PMID 16464244
- LMO2 (LIM domain only 2): ExTRI; PMID 15994290
- LYZ (lysozyme): ExTRI; PMID 10400620
- MAPK14 (mitogen-activated protein kinase 14): ExTRI; PMID 15246963, 22139847
- MYC (MYC proto-oncogene, bHLH transcription factor): ExTRI, NTNU curated; PMID 9461638
- NOS2 (nitric oxide synthase 2): ExTRI; PMID 16174862
- NTHL1 (nth like DNA glycosylase 1): ExTRI; PMID 12884363
- OSTM1 (osteoclastogenesis associated transmembrane protein 1): ExTRI; PMID 11369700
- PCK1 (phosphoenolpyruvate carboxykinase 1): ExTRI; PMID 7797543
- PDK1 (pyruvate dehydrogenase kinase 1): ExTRI; PMID 15645134
- PF4 (platelet factor 4): ExTRI; PMID 21931859
- PI3 (peptidase inhibitor 3): ExTRI; PMID 15246963
- PIK3C3 (phosphatidylinositol 3-kinase catalytic subunit type 3): ExTRI; PMID 18701475
- PLEC (plectin): ExTRI; PMID 1545787
- PNPLA2 (patatin like domain 2, triacylglycerol lipase): ExTRI; PMID 16705060
- RB1 (RB transcriptional corepressor 1): ExTRI; PMID 8493578
- RPS6KB1 (ribosomal protein S6 kinase B1): ExTRI; PMID 15131122
- SIRT1 (sirtuin 1): ExTRI; PMID 21390332
- SOD3 (superoxide dismutase 3): ExTRI; PMID 12374566
- SPP1 (secreted phosphoprotein 1): ExTRI; PMID 20459645
- TOLLIP (toll interacting protein): ExTRI; PMID 21867680
- TSC1 (TSC complex subunit 1): ExTRI; PMID 12172553
- TSC2 (TSC complex subunit 2): ExTRI; PMID 12884363
- UCN (urocortin): ExTRI; PMID 15677713
- UCP1 (uncoupling protein 1): ExTRI; PMID 9618150
